TEAD3-YAP DNA-protein complex
Mus musculus, CORUM

The authors demonstrated that TEAD-1, -2, -3, and -4 each bound YAP with essentially the same efficiency.

Functions: positive regulation of transcription, DNA-templated; DNA binding; nucleus
Purification: pull down
Reference: PMID 11358867

Subunits (2):
- Tead3 (TEA domain family member 3): Transcriptional enhancer factor TEF-5
- Yap1 (yes-associated protein 1): Transcriptional coactivator YAP1
